Organism: Nitrobacter winogradskyi Nb-255
Source: RegPrecise 3
Regulator type: RNA regulatory element
Size: 3 genes in 2 operons
Method: comparative genomics reconstruction; positions are relative to the first gene's start codon

Regulated operons:
- metY. Element: ATACGTCTCCCGTGG... at -152 (score 86.3). Genes: metY (Nwi_0139): O-succinylhomoserine sulfhydrylase (EC 2.5.1.48) / O-acetylhomoserine sulfhydrylase (EC 2.5.1.49).
- metX-metW. Element: TCCTGTTCCGTGGTC... at -171 (score 81.9). Genes: metX (Nwi_0585): Homoserine O-acetyltransferase (EC 2.3.1.31); metW (Nwi_0586): Methionine biosynthesis protein MetW.

Regulon: SAM_alpha regulon
Biological process: Methionine biosynthesis
Effector: S-adenosylmethionine
Regulator family: RF00521
Regulog: SAM_alpha - Rhizobiales
